NLRP3 inflammasome
Molecular mechanisms and regulation of inflammasome activation and signaling: sensing of pathogens and damage molecular patterns. Sagar R. Dubey, et al. Cell Mol Immunol. 2025 Oct 9;22(11). PMC12575685, F2

The NLRP3 inflammasome. The NLRP3 inflammasome can be activated via canonical or noncanonical pathways. Canonical NLRP3 activation occurs in a two-step process. The first step, known as priming, is triggered by several classes of receptors in response to pathogen-associated molecular patterns (PAMPs) or damage-associated molecular patterns (DAMPs). The activation of priming receptors stimulates nuclear factor (NF)-κB signaling, resulting in the transcriptional upregulation of NLRP3 and proinflammatory cytokines, including pro-IL-1β. In addition, the priming step promotes posttranslational modifications (PTMs) of NLRP3 to maintain it in a poised state. The second step, or activation, is driven by diverse stimuli, including microbial products, environmental irritants, and cellular stressors, that induce cellular perturbations such as potassium (K+) efflux, calcium (Ca2+) influx, lysosomal disruption, mitochondrial dysfunction, and endoplasmic reticulum (ER) stress. For example, extracellular ATP binds the P2X7 receptor, affecting TWIK2 channels to mediate K+ efflux. Ca2+ influx is triggered via the calcium-sensing receptor (CASR), which in turn reduces the level of intracellular cyclic AMP (cAMP), relieving the inhibitory effect of cAMP on NLRP3. Mitochondrial damage results in the release of mitochondrial DNA, reactive oxygen species (ROS), and thioredoxin-interacting protein (TXNIP), all of which contribute to NLRP3 activation. ER stress exacerbates mitochondrial dysfunction to facilitate NLRP3 activation. The translocation of the cholesterol transcription factor and its chaperone, the SCAP–SREBP2 complex, from the ER to the Golgi apparatus under stress promotes NLRP3 activation. Moreover, protein kinase D can phosphorylate Golgi-bound NLRP3, facilitating its release and activation. Disruption of lysosomes leads to the release of cathepsin B, which can also activate NLRP3. Upon activation, NLRP3 binds to NIMA-related kinase (NEK) 7, which stabilizes the active conformation of NLRP3 and facilitates its oligomerization. Activated NLRP3 then recruits the adaptor protein ASC, which in turn binds with caspase-1 to form the functional inflammasome complex

Possible Homo sapiens genes, matched automatically to the figure's text: CASR, PTMS, NLRP3, TXNIP
